Pathway figure: The immune response by Fonsecaea pedrosoi morphotypes in the course of experimental chromoblastomycosis and their role on inflammatory response chronicity
Paper: Modulation of the immune response by Fonsecaea pedrosoi morphotypes in the course of experimental chromoblastomycosis and their role on inflammatory response chronicity. Isaque Medeiros Siqueira, et al. PLoS Negl Trop Dis. 2017 Mar;11(3):e0005461. PMC5391973, F4
Text mining of the figure suggests these Homo sapiens genes: IL1B, TOLLIP, 100187907, TAB1, LAP, TAB2, CD14, TIRAP, JUN, CD40, CD86, MYD88, IRF3, IL16, LBP, MOK, IRF7

Caption: Analysis of genes related to the Toll-like receptor signaling pathway showed they were mostly up-regulated in peritoneal macrophage (PM) co-culture with muriform cells (B), but not conidia (A), leading to the expression of pro-inflammatory cytokines and chemokines genes.
